MNXR182520: aldehyde dehydrogenase [NAD(P)]

Reaction: benzoate (MNXM217) + NADPH (MNXM738702) = NADP(+) (MNXM5) + heptanal (MNXM8711) + H2O (WATER)
Not balanced or not checked.
Compounds:
- benzoate (MNXM217; chebi:16150), C7H5O2, charge -1, SMILES O=C([O-])C1=CC=CC=C1
- NADPH (MNXM738702; chebi:57783), C21H26N7O17P3, charge -4, SMILES NC(=O)C1=CN([C@@H]2O[C@H](COP(=O)([O-])OP(=O)([O-])OC[C@H]3O[C@@H](N4C=NC5=C4N=CN=C5N)[C@H](OP(=O)([O-])[O-])[C@@H]3O)[C@@H](O)[C@H]2O)C=CC1
- NADP(+) (MNXM5; chebi:58349), C21H25N7O17P3, charge -3, SMILES NC(=O)C1=CC=C[N+]([C@@H]2O[C@H](COP(=O)([O-])OP(=O)([O-])OC[C@H]3O[C@@H](N4C=NC5=C4N=CN=C5N)[C@H](OP(=O)([O-])[O-])[C@@H]3O)[C@@H](O)[C@H]2O)=C1
- heptanal (MNXM8711; chebi:34787), C7H14O, charge 0, SMILES CCCCCCC=O
- H2O (WATER; mnx:WATER), H2O, charge 0, SMILES [H]O[H]
EC numbers: 1.2.1.5 (aldehyde dehydrogenase [NAD(P)(+)])

The same reaction in each source database:
- ModelSEED rxn38035 (aldehyde dehydrogenase [NAD(P)]; ALDEHYDE-DEHYDROGENASE-NADORNOP+-RXN.c.maizeexp.BENZOATE_CPD-7620_NADP_NADPH): H2O + NADP + Heptanal = NADPH + 10 H+ + Benzoate
